Activation of Focal Adhesion Kinase Restores Simulated Microgravity-Induced Inhibition of Osteoblast Differentiation via Wnt/Β-Catenin Pathway
Activation of Focal Adhesion Kinase Restores Simulated Microgravity-Induced Inhibition of Osteoblast Differentiation via Wnt/Β-Catenin Pathway. Cuihong Fan, et al. Int J Mol Sci. 2022 May;23(10):5593. PMC9146119, F6

Schematic diagram presenting how SMG inhibits focal adhesions and down-regulates FAK signaling, leading to inhibition of osteoblast differentiation and bone loss via Wnt/β-catenin pathway, and activation of FAK signaling by CNF1-converted, SMG-affected osteoblast differentiation and bone loss via Wnt/β-catenin pathway.

Possible Homo sapiens genes, matched automatically to the figure's text: SNRPG
